Organism: Homo sapiens

Regulation collected from pathway and interaction resources:
1. SST (Somatostatin) activates [this gene product] [CellCall, CellChatDB, CellPhoneDB, CellTalkDB, EMBRACE, Fantom5, Guide2Pharma, HINT, HPMR, HPRD, KEGG, Ramilowski2015, STRING, Wang, connectomeDB2020, iTALK, scConnect; PMID 10598788, 11520208, 1346068, 15333679, 7988476, 8702767, 8769372, 9650799, 9652348, 9724791, 9784130, 35446253, 35578016, 35595746, 35739238, 36138141]
2. GRK3 (G protein-coupled receptor kinase 3) acts on [this gene product] [PhosphoSite, iPTMnet; PMID 21343287, 22538189, 23418396, 24565897, 24637622, 25012983]
3. CORT (Cortistatin) activates [this gene product] [CellChatDB, CellPhoneDB, CellTalkDB, EMBRACE, Fantom5, Guide2Pharma, HPMR, HPRD, Ramilowski2015, Wang, connectomeDB2020, iTALK, scConnect; PMID 10598788, 15333679, 9125122, 9650799]
4. SHANK1 (SH3 and multiple ankyrin repeat domains protein 1) acts on [this gene product] [CellTalkDB, EMBRACE, Fantom5, HINT, HPRD, Ramilowski2015, STRING, connectomeDB2020, iTALK; PMID 10551867, 11087996, 11]
5. HIVEP2 (Transcription factor HIVEP2) induces transcription of [this gene product] [ExTRI, GOA, SIGNOR; PMID 10207097]
6. SMAD3 (SMAD family member 3) induces transcription of [this gene product] [TFactS; PMID 11278805]
7. SMAD4 (SMAD family member 4) induces transcription of [this gene product] [TFactS; PMID 11278805]
8. TCF4 (Transcription factor 4) induces transcription of [this gene product] [ExTRI, NTNU.Curated, SIGNOR; PMID 10207097]
9. TP53 (Cellular tumor antigen p53) represses transcription of [this gene product] [RegNetwork, TRED, TRRUST, DoRothEA confidence A; PMID 14695784]
10. Small molecules without a cited paper, each acts on [this gene product]: 6918011 [CancerDrugsDB]
11. Phosphorylation at Ser341 by GRK3 [PhosphoSite]
12. Phosphorylation at Ser343 by GRK3 [PhosphoSite]
13. Binding partners, no direction known: PIK3R1 [HPRD, IntAct, Lit-BM-17, SPIKE; PMID 16917505]; PTPN6 [HPRD, SPIKE; PMID 11920268, 9305905, 16189514]

Intercellular roles and location: cell surface, cell surface ligand, extracellular, intracellular, plasma membrane, plasma membrane transmembrane, receptor, transmembrane
SIGNOR pathways: GPCR_HCC

Target: SSTR2
Identifier: P30874
Protein name: Somatostatin receptor type 2